Text mining of the figure suggests these Homo sapiens genes: IL33, ST2, TSLP

Caption: The molecular mechanism underlying the beneficial effects of FJE in the OVA-induced CARAS mouse model. Exposure to allergens induces the release of IL-33 and TSLP from epithelial cells and promotes the differentiation of Th0 cells to Th2. This stimulates B cells to produce IgE, which binds and activates mast cells. Activated mast cells trigger the release of pro-inflammatory cytokines and chemokines. Together with Th2 cell–released cytokines, leukocytes are recruited and activated, leading to allergic inflammatory symptoms. Moreover, the NF-κB pathway is activated to amplify the inflammatory condition. FJE exhibited anti-allergic inflammatory effects via the IL-33/TSLP/NF-κB signaling pathway
Paper: Fallopia japonica Root Extract Ameliorates Ovalbumin-Induced Airway Inflammation in a CARAS Mouse Model by Modulating the IL-33/TSLP/NF-κB Signaling Pathway. Juan Jin, et al. Int J Mol Sci. 2023 Aug;24(15). PMC10420321, F8
Pathway figure: Molecular mechanism underlying the beneficial effects of FJE in the OVA-induced CARAS mouse model
